pectin degradation locus of Prevotella sp. PINT (PUL0618)
=========================================================

Experimentally studied polysaccharide utilization locus (dbCAN-PUL).
Substrate: pectin
Direction: degradation
Organism: Prevotella sp. PINT
Genome: JABKKG010000006.1, 163785-179147
Loci: HPS57_09935-HPS57_09960
Evidence: RNA-Seq
PMID: 33113351
CAZyme families: GH36,PL1
Paper: Distinct Polysaccharide Utilization Determines Interspecies Competition between Intestinal Prevotella spp. 33113351, Cell Host Microbe. 2020 Dec 9;28(6):838-852.e6. doi: 10.1016/j.chom.2020.09.012. Epub 2020 Oct 27.

Prevotella spp. are a dominant bacterial genus within the human gut. Multiple Prevotella spp. co-exist in some individuals, particularly those consuming plant-based diets. Additionally, Prevotella spp. exhibit variability in the utilization of diverse complex carbohydrates. To investigate the relationship between Prevotella competition and diet, we isolated Prevotella species from the mouse gut, analyzed their genomes and transcriptomes in vivo, and performed competition experiments between species in mice. Diverse dominant Prevotella species compete for similar metabolic niches in vivo, which is linked to the upregulation of specific polysaccharide utilization loci (PULs). Complex plant-derived polysaccharides are required for Prevotella spp. expansion, with arabinoxylans having a prominent impact on species abundance. The most dominant Prevotella species encodes a specific tandem-repeat trsusC/D PUL that enables arabinoxylan utilization and is conserved in human Prevotella copri strains, particularly among those consuming a vegan diet. These findings suggest that efficient (arabino)xylan-utilization is a factor contributing to Prevotella dominance.

Genes in order:

HPS57_09935, 1-2229 (+): TonB-dependent receptor
HPS57_09940, 2248-4482 (+): CAZyme, GH36
HPS57_09945, 4599-6431 (-): RagB/SusD family nutrient uptake outer membrane protein
HPS57_09950, 6444-9527 (-): transporter, TC 1.B.14.6.1
HPS57_09955, 10553-12919 (+): TonB-dependent receptor plug domain-containing protein
HPS57_09960, 13033-15363 (-): CAZyme, PL1